Possible Homo sapiens genes, matched automatically to the figure's text: IL1B, HMGB1, SQSTM1, CALCOCO2, NBR1, IRGM

Caption: Figure 2. The multifaceted roles of autophagy in immunity. The many currently recognized roles of autophagy in innate and adaptive immunity have been steadily increasing in complexity. Normal autophagy function contributes to balanced immunity responses, resulting in protection against disease. Imbalanced autophagy results in maladaptive responses and more severe disease. Here “diseasome” stresses more on convergence of different diseases as “every road leads to Rome” in which autophagy may be a common pathway.
Paper: Autophagy in immunity. Xu-Jie Zhou, et al. Autophagy. 2012 Sep 1;8(9):1286-1299. PMC3442876, F2
Pathway figure: Autophagy in immunity
